Reaction: (Z)-1-(glutathion-S-yl)-N-hydroxy-omega-(methylsulfanyl)octan-1-imine (MNXM10456) + H2O (WATER) = 8-methylthiooctanonitrile oxide (MNXM1105008) + glutathione (MNXM490899)
Mass and charge balanced.
Compounds:
- (Z)-1-(glutathion-S-yl)-N-hydroxy-omega-(methylsulfanyl)octan-1-imine (MNXM10456; metacycM:CPD-12402), C19H33N4O7S2, charge -1, SMILES CSCCCCCCC/C(=N/O)SC[C@H](NC(=O)CC[C@H]([NH3+])C(=O)[O-])C(=O)NCC(=O)[O-]
- H2O (WATER; mnx:WATER), H2O, charge 0, SMILES [H]O[H]
- 8-methylthiooctanonitrile oxide (MNXM1105008; seedM:cpd23401), C9H19NO2S, charge 0, SMILES CSCCCCCCCC[N+](=O)[O-]
- glutathione (MNXM490899; chebi:57925), C10H16N3O6S, charge -1, SMILES [NH3+][C@@H](CCC(=O)N[C@@H](CS)C(=O)NCC(=O)[O-])C(=O)[O-]

The same reaction in each source database:
- ModelSEED: GSH + H+ + 8-methylthiooctanonitrile oxide = H2O + 8-methylthiooctylhydroximoyl-glutathione

Names: RXN-11426.c

Source identifiers: ModelSEED rxn21815
MetaNetX MNXR191488
